Organism: Mycolicibacterium vanbaalenii (strain DSM 7251 / JCM 13017 / BCRC 16820 / KCTC 9966 / NRRL B-24157 / PYR-1) (Mycobacterium vanbaalenii)

Sub-pathway: phenylpyruvate from prephenate
Step 1 of 1: Prephenate dehydratase, gene pheA (Mvan_5662), UniProt A1TGX7, EC 4.2.1.51
  prephenate + H(+) = 3-phenylpyruvate + CO2 + H2O [RHEA:21648]

Pathway: L-phenylalanine biosynthesis (amino-acid biosynthesis) in Mycolicibacterium vanbaalenii (strain DSM 7251 / JCM 13017 / BCRC 16820 / KCTC 9966 / NRRL B-24157 / PYR-1) (Mycobacterium vanbaalenii).
